Organism: Bos taurus
Source: Phospho.ELM

Substrates and sites (6):
- LIPE (lipase E, hormone sensitive type): S10 KTEPMRRSVSEAALTQPEGP; PMID 2537200
- P02687: S15 RPSQRSKYLASASTMDHARHG; S69 HHAARTTHYGSLPQKAQGHRP; PMID 2449425
- MPZ (myelin protein zero): S181 GKLHKTAKDASKRGRQTPVLY; S204 LDHSRSTKAASEKKTKGLGES; PMID 1700069
- SYN1 (synapsin I): S568 AGPPQATRQTSVSGQAPPKAS; S605 PGPAGPTRQASQAGPMPRTGP; PMID 3118371
- TH (tyrosine hydroxylase): S19 PQAKGFRRAVSELDAKQAEAI; S40 MSPRFVGRRQSLIQDARKERE; PMID 2568951
- PPP3CA (protein phosphatase 3 catalytic subunit alpha): S411 RAIGKMARVFSVLREESESVL; PMID 2550447

Kinase or kinase group: CaM-KII group
